GEMM_RNA_motif regulon
Thermosynechococcus elongatus BP-1, RegPrecise 3

Biological process: Second messenger response
Effector: Cyclic diguanylate
Regulator family: RF01051
Regulog: GEMM_RNA_motif - Cyanobacteria
Regulator type: RNA regulatory element
Size: 1 genes in 1 operons
Method: comparative genomics reconstruction; positions are relative to the first gene's start codon

Regulated operons:
- tlr0560. Element: CCCGATAAAGGTAAG... at -287 (score 33.7). Genes: tlr0560: Hypothetical protein.
